Sulfur metabolism in Phaeodactylum tricornutum CCAP 1055/1
Subsystem of iLB1027_lipid, a genome-scale metabolic model of Phaeodactylum tricornutum CCAP 1055/1. It holds 7 reactions and 6 genes.

1. Sulfite:oxygen oxidoreductase Sulfur metabolism EC:1.8.3.1
   H2O + O2 + Sulfite => Hydrogen peroxide + Sulfate  (mitochondria)
   Genes: PHATRDRAFT_44482

2. 3',5'-bisphosphate nucleotidase, EC 3.1.3.7, 3.1.3.97
   H2O + Adenosine 3',5'-bisphosphate => AMP + Phosphate  (cytosol)
   Genes: PHATRDRAFT_31948

3. Sulfite reductase (ferredoxin)
   6 Reduced ferredoxin + 7 H+ + Sulfite => 6 Oxidized ferredoxin + 3 H2O + Hydrogen sulfide  (chloroplast)
   Genes: PHATRDRAFT_9538

4. ATP:adenylylsulfate 3'-phosphotransferase, chloroplast, EC 2.7.1.25
   Adenosine 5'-phosphosulfate + ATP => ADP + H+ + 3'-Phosphoadenylyl sulfate  (chloroplast)
   Genes: PHATRDRAFT_42282

5. Phosphoadenosine-phosphosulfate reductase, EC 1.8.4.8
   3'-Phosphoadenylyl sulfate + Reduced thioredoxin => 2 H+ + Adenosine 3',5'-bisphosphate + Sulfite + Oxidized thioredoxin  (chloroplast)
   Genes: Phatr3_EG02399

6. 3",5"-Bisphosphate nucleotidase (pap), EC 3.1.3.7, 3.1.3.97
   H2O + Adenosine 3',5'-bisphosphate => AMP + Phosphate  (chloroplast)
   Genes: PHATRDRAFT_41875

7. 3",5"-Bisphosphate nucleotidase (paps), EC 3.1.3.7
   H2O + 3'-Phosphoadenylyl sulfate => Adenosine 5'-phosphosulfate + Phosphate  (chloroplast)
   Genes: PHATRDRAFT_41875